Prasugrel Hydrochloride
Rattus norvegicus, Comparative Toxicogenomics Database, MeSH D000068799

Interactions in context:
- Prasugrel Hydrochloride inhibits the reaction [[Oxygen deficiency co-treated with Blood Glucose deficiency] results in decreased expression of BDNF protein] (PMID 34174262)
- Prasugrel Hydrochloride inhibits the reaction [[Oxygen deficiency co-treated with Blood Glucose deficiency] results in decreased phosphorylation of CREB1 protein] (PMID 34174262)
- Prasugrel Hydrochloride inhibits the reaction [[Oxygen deficiency co-treated with Blood Glucose deficiency] results in decreased expression of MIR22 mRNA] (PMID 34174262)
- Prasugrel Hydrochloride inhibits the reaction [[Oxygen deficiency co-treated with Blood Glucose deficiency] results in increased sumoylation of NFKBIA protein] (PMID 34174262)
- Prasugrel Hydrochloride inhibits the reaction [[Oxygen deficiency co-treated with Blood Glucose deficiency] results in decreased expression of SIRT1 protein] (PMID 34174262)
- Prasugrel Hydrochloride inhibits the reaction [[Oxygen deficiency co-treated with Blood Glucose deficiency] results in increased expression of UBE2I protein] (PMID 34174262)

Effects on cell and tissue processes:
- Prasugrel Hydrochloride inhibits the reaction [[Oxygen deficiency co-treated with Blood Glucose deficiency] results in increased cAMP metabolic process], in Hippocampus (PMID 34174262)
- Prasugrel Hydrochloride inhibits the reaction [[[Oxygen deficiency co-treated with Blood Glucose deficiency] results in increased cAMP metabolic process] which results in decreased abundance of Cyclic AMP], in Hippocampus (PMID 34174262)
- Prasugrel Hydrochloride inhibits the reaction [[Oxygen deficiency co-treated with Blood Glucose deficiency] results in increased lipid oxidation], in Hippocampus (PMID 34174262)
- Prasugrel Hydrochloride inhibits the reaction [[[Oxygen deficiency co-treated with Blood Glucose deficiency] results in increased lipid oxidation] which results in increased abundance of Malondialdehyde], in Hippocampus (PMID 34174262)
- Prasugrel Hydrochloride inhibits the reaction [[Oxygen deficiency co-treated with Blood Glucose deficiency] results in increased negative regulation of cAMP-dependent protein kinase activity], in Hippocampus (PMID 34174262)
- Prasugrel Hydrochloride inhibits the reaction [[Oxygen deficiency co-treated with Blood Glucose deficiency] results in increased positive regulation of astrocyte activation], in Hippocampus (PMID 34174262)
- Prasugrel Hydrochloride inhibits the reaction [[Oxygen deficiency co-treated with Blood Glucose deficiency] results in increased positive regulation of neuron death], in CA1 Region, Hippocampal (PMID 34174262)
- Prasugrel Hydrochloride inhibits the reaction [[Oxygen deficiency co-treated with Blood Glucose deficiency] results in increased positive regulation of protein localization to nucleus], in Hippocampus (PMID 34174262)
- Prasugrel Hydrochloride inhibits the reaction [[[Oxygen deficiency co-treated with Blood Glucose deficiency] results in increased positive regulation of protein localization to nucleus] which affects the localization of NFKB1 protein], in Hippocampus (PMID 34174262)
